Organism: Helicobacter pylori (strain J99 / ATCC 700824) (Campylobacter pylori J99)

Member: Glycerol-3-phosphate dehydrogenase [NAD(P)+], gene gpsA (jhp_0895), UniProt Q9ZKP0, EC 1.1.1.94
  dihydroxyacetone phosphate + NADH + H(+) => sn-glycerol 3-phosphate + NAD(+) [RHEA:11092]
  dihydroxyacetone phosphate + NADPH + H(+) => sn-glycerol 3-phosphate + NADP(+) [RHEA:11096]
  Location: Cytoplasm
  Evidence for the pathway: by sequence model

Pathway: glycerophospholipid metabolism (membrane lipid metabolism) in Helicobacter pylori (strain J99 / ATCC 700824) (Campylobacter pylori J99).
